Text mining of the figure suggests these Homo sapiens genes: CRY1, CRY2, BMAL1

Caption: Heterogeneity of Pacemaking Ability among SCN Neurons Robust rhythm generation in SCN neurons is thought to rely on circadian expression of Period (Per1, 2), Cryptochrome (Cry1, 2), Rev-Erb, Ror, and Bmal1 genes, and constitutive expression of Clock. Period and Cryptochrome proteins (PER/CRY) form a negative-feedback loop, repressing transcriptional activation by CLK/BMAL1 through E-Box sequences on Per and Cry promoters. Casein kinase 1 and (CK1Δ) causes a phosphorylation-dependent delay in PER/CRY feedback. REV-ERB and ROR proteins form a second feedback loop, binding to ROR-element (RORE) promoters of the Bmal1 gene to repress and enhance expression, respectively. However, more than half of all SCN neurons require daily VIP-VPAC2signaling to maintain robust rhythms. This signaling pathway may impinge on the intracellular molecular clockwork through activation of adenylyl cyclase (AC), cAMP, protein kinase A (PKA), and CREB-dependent transcription of the Period genes (; ). This regulation of clock gene transcription may underlie the synchronization and amplification of neuronal rhythms by daily VIP/VPAC2signaling.
Paper: Come Together, Right… Now: Synchronization of Rhythms in a Mammalian Circadian Clock. Sara J. Aton, et al. Neuron. ;48(4):531-534. PMC1780025, Figure 2
Pathway figure: Heterogeneity of Pacemaking Ability among SCN Neurons Robust rhythm generation in SCN neurons
